MNXR114915: firefly luciferase

Reaction: diphosphate (MNXM11) + CO2 (MNXM13) + hnu (MNXM517) + AMP (MNXM728294) + excited state firefly oxyluciferin (MNXM735574) = firefly D-luciferin (MNXM3700) + ATP (MNXM3) + O2 (MNXM735438)
Not balanced or not checked.
Compounds:
- diphosphate (MNXM11; chebi:33019), HO7P2, charge -3, SMILES [H]OP(=O)([O-])OP(=O)([O-])[O-]
- CO2 (MNXM13; chebi:16526), CO2, charge 0, SMILES O=C=O
- hnu (MNXM517; chebi:30212)
- AMP (MNXM728294; chebi:456215), C10H12N5O7P, charge -2, SMILES NC1=NC=NC2=C1N=CN2[C@@H]1O[C@H](COP(=O)([O-])[O-])[C@@H](O)[C@H]1O
- excited state firefly oxyluciferin (MNXM735574; metacycM:OXIDIZED-PHOTINUS-LUCIFERIN), C10H6N2O2S2, charge 0, SMILES O=C1CSC(C2=NC3=CC=C(O)C=C3S2)=N1
- firefly D-luciferin (MNXM3700; chebi:58038), C11H7N2O3S2, charge -1, SMILES O=C([O-])[C@H]1CSC(C2=NC3=CC=C(O)C=C3S2)=N1
- ATP (MNXM3; chebi:30616), C10H12N5O13P3, charge -4, SMILES NC1=NC=NC2=C1N=CN2[C@@H]1O[C@H](COP(=O)([O-])OP(=O)([O-])OP(=O)([O-])[O-])[C@@H](O)[C@H]1O
- O2 (MNXM735438; chebi:15379), O2, charge 0, SMILES O=O
EC numbers: 1.13.12.7 (firefly luciferase)

The same reaction in each source database:
- MetaCyc 1.13.12.7-RXN: D-firefly luciferin + dioxygen + ATP => hν + excited state firefly oxyluciferin + CO2 + diphosphate + AMP
